Bicuculline
Homo sapiens, Comparative Toxicogenomics Database, MeSH D001640

Interactions in context:
- Bicuculline promotes the reaction [tetramethylenedisulfotetramine inhibits the reaction [gamma-Aminobutyric Acid results in increased activity of [GABRA1 protein binds to GABRB2 protein binds to GABRG2 protein alternative form]]] (PMID 29038840)
- Bicuculline results in decreased activity of [GABRA1 protein binds to GABRB1 binds to GABRG2 protein alternative form] (PMID 29038840)
- Bicuculline results in decreased activity of [GABRA2 protein binds to GABRB3 binds to GABRG2 protein alternative form] (PMID 29038840)
- Bicuculline results in decreased activity of [GABRA6 protein binds to GABRB1 binds to GABRG2 protein alternative form] (PMID 29038840)
- Bicuculline results in decreased activity of [GABRA6 protein binds to GABRB3 binds to GABRG2 protein alternative form] (PMID 29038840)

Effects on cell and tissue processes:
- Bicuculline promotes the reaction [[BDNF protein co-treated with GDNF protein co-treated with Cyclic AMP co-treated with TGFB3 protein co-treated with Ascorbic Acid] results in increased neuronal action potential], in Neural Stem Cells (PMID 33713149)
